quercetin 3-O-methyltransferase
EC 2.1.1.76
Class: Transferases > Transferring one-carbon groups > Methyltransferases
Systematic name: S-adenosyl-L-methionine:3,5,7,3',4'-pentahydroxyflavone 3-O-methyltransferase
Also called: flavonol 3-O-methyltransferase; flavonoid 3-methyltransferase

Reaction:
  S-adenosyl-L-methionine + 3,5,7,3',4'-pentahydroxyflavone = S-adenosyl-L-homocysteine + 3-methoxy-5,7,3',4'-tetrahydroxyflavone

Reactions in KEGG:
  S-Adenosyl-L-methionine + Kaempferol <=> S-Adenosyl-L-homocysteine + 3-Methoxyapigenin (R05035)
  S-Adenosyl-L-methionine + Quercetin <=> S-Adenosyl-L-homocysteine + 3-O-Methylquercetin (R02157)

Substrates:
  S-adenosyl-L-methionine; 3,5,7,3',4'-pentahydroxyflavone

Products:
  S-adenosyl-L-homocysteine; 3-methoxy-5,7,3',4'-tetrahydroxyflavone

Pathways:
  Flavone and flavonol biosynthesis (map00944)
  Biosynthesis of secondary metabolites (map01110)

Comment:
  Specific for quercetin. Related enzymes bring about the 3-O-methylation of other flavonols, such as galangin and kaempferol.

Orthologs:
  flavonol 3-O-methyltransferase (K05279)

History:
  EC 2.1.1.76 created 1984

References:
  De Luca V et al. Flavonol 3-O-methyltransferase in plant-tissues. Z Naturforsch 37:134-135 (1982)
  De Luca V and Ibrahim RK. Enzymatic synthesis of polymethylated flavonols in Chrysosplenium americanum. I. Partial purification and some properties of S-adenosyl-L-methionine:flavonol 3-, 6-, 7-, and 4'-O-methyltransferases. Arch Biochem Biophys 238:596-605 (1985) PMID:3994393
  De Luca V and Ibrahim RK. Enzymatic synthesis of polymethylated flavonols in Chrysosplenium americanum. II. Substrate interaction and product inhibition studies of flavonol 3-, 6-, and 4'-O-methyltransferases. Arch Biochem Biophys 238:606-18 (1985) PMID:3994394
  Ibrahim RK and De Luca V. Polymethylated flavonol synthesis is catalyzed by distinct O-methyltransferases. Naturwissenschaften 69:41-42 (1982)
